# 3-Aminopropiononitrile
KEGG compound C05670
Also called: beta-Aminopropionitrile

## Properties
  Formula: C3H6N2
  Exact mass: 70.0531
  Mol weight: 70.09

## Reactions
  beta-Alanine + Ammonia <=> 3-Aminopropiononitrile + 2 H2O (R00917)
  3-Aminopropiononitrile + L-Glutamate <=> gamma-Glutamyl-beta-aminopropiononitrile + H2O (R03971, EC 2.3.2.2)
  3-Cyano-L-alanine <=> 3-Aminopropiononitrile + CO2 (R06614, EC 4.1.1.-)

## Pathways
  beta-Alanine metabolism (map00410)
  Cyanoamino acid metabolism (map00460)

## Cross-references
  CAS: 151-18-8
  PubChem: 7978
  ChEBI: 27413
  J-GLOBAL: J10.983E
